MNXR184075: reaction in the MetaNetX namespace

Reaction: L-aspartate (MNXM1364497) + H(+) (MNXM1) + N-Terminal amino acid (MNXM729030) = Beta-Aspartyl-Peptides (MNXM491836) + H2O (WATER)
Mass and charge balanced.

The same reaction in each source database:
- ModelSEED rxn41478: H2O + Beta-Aspartyl-Peptides = L-Aspartate + N-Terminal amino acid
